# 2,5-Diamino-6-(5-phospho-D-ribosylamino)pyrimidin-4(3H)-one
KEGG compound C01304
Also called: 2,5-Diamino-6-(1-D-ribosylamino)pyrimidin-4(3H)-one 5'-phosphate

Properties:
Formula: C9H16N5O8P
Exact mass: 353.0736
Mol weight: 353.23

Reactions:
GTP + 4 H2O <=> Formate + 2,5-Diamino-6-(5-phospho-D-ribosylamino)pyrimidin-4(3H)-one + 2 Orthophosphate (R00425, EC 3.5.4.25)
2,5-Diamino-6-(5-phospho-D-ribosylamino)pyrimidin-4(3H)-one + H2O <=> 5-Amino-6-(5'-phosphoribosylamino)uracil + Ammonia (R03459, EC 3.5.4.26)
2-Amino-5-formylamino-6-(5-phospho-D-ribosylamino)pyrimidin-4(3H)-one + H2O <=> 2,5-Diamino-6-(5-phospho-D-ribosylamino)pyrimidin-4(3H)-one + Formate (R09374, EC 3.5.1.102)
2,5-Diamino-6-(5-phospho-D-ribosylamino)pyrimidin-4(3H)-one + NADH + H+ <=> 2,5-Diamino-6-(5-phospho-D-ribitylamino)pyrimidin-4(3H)-one + NAD+ (R09375, EC 1.1.1.302)
2,5-Diamino-6-(5-phospho-D-ribosylamino)pyrimidin-4(3H)-one + NADPH + H+ <=> 2,5-Diamino-6-(5-phospho-D-ribitylamino)pyrimidin-4(3H)-one + NADP+ (R09376, EC 1.1.1.302)
2,5-Diamino-6-(5-phospho-D-ribosylamino)pyrimidin-4(3H)-one <=> Dihydroneopterin phosphate + H2O (R11072, EC 4.2.1.160)

Pathways:
Riboflavin metabolism (map00740)
Folate biosynthesis (map00790)
Metabolic pathways (map01100)
Biosynthesis of secondary metabolites (map01110)
Biosynthesis of cofactors (map01240)

Modules:
Riboflavin biosynthesis, plants and bacteria, GTP => riboflavin/FMN/FAD (M00125)
Tetrahydrofolate biosynthesis, mediated by ribA and trpF, GTP => THF (M00840)
Riboflavin biosynthesis, fungi, GTP => riboflavin/FMN/FAD (M00911)

Classification:
Glycosides > N-glycosides

Cross-references:
PubChem: 4522
ChEBI: 29114 59546
J-GLOBAL: J1.557.013J
